MNXR148411: 2,2-dialkylglycine carboxylyase(amino-transferring)

Reaction: L-alanine + CO2 + Dialkyl ketone = H(+) + pyruvate + 2,2-dialkylglycine
Mass and charge balanced.
Compounds:
- L-alanine (MNXM1105732; chebi:57972), C3H7NO2, charge 0, SMILES C[C@H]([NH3+])C(=O)[O-]
- CO2 (MNXM13; chebi:16526), CO2, charge 0, SMILES O=C=O
- Dialkyl ketone (MNXM736419; keggC:C02146), CO*2, charge 0, SMILES [*]C([*])=O
- H(+) (MNXM1; mnx:PROTON), H, charge 1, SMILES [H+]
- pyruvate (MNXM23; chebi:15361), C3H3O3, charge -1, SMILES CC(=O)C(=O)[O-]
- 2,2-dialkylglycine (MNXM735937; chebi:16228), C2H3NO2*2, charge 0, SMILES [*]C([*])(N)C(=O)O
EC numbers: 4.1.1.64 (2,2-dialkylglycine decarboxylase (pyruvate))

The same reaction in each source database:
- KEGG R03854 (2,2-dialkylglycine carboxylyase(amino-transferring)): 2,2-Dialkylglycine + Pyruvate <=> Dialkyl ketone + CO2 + L-Alanine
